gamma-terpinene synthase
KEGG ortholog K21931
EC: 4.2.3.114

[Functional classification]
- KEGG Orthology (KO) > Not Included in Pathway or Brite > Unclassified: metabolism > Enzymes with EC numbers
- Enzymes > 4. Lyases > 4.2  Carbon-oxygen lyases > 4.2.3  Acting on phosphates > 4.2.3.114  gamma-terpinene synthase

[Cross-references]
- GO: 0102903

[References]
- Lucker J et al. Monoterpene biosynthesis in lemon (Citrus limon). cDNA isolation and functional analysis of four monoterpene synthases. Eur J Biochem 269:3160-71 (2002) PMID:12084056
